One lipid class (a kind of Globoside SO3-GalGb4Cer), from SwissLipids.
SMILES: [C@H]([C@@H]([C@@H](CCCCCCCCCCCCCC)O)O)(NC(=O)*)CO[C@@H]1O[C@@H]([C@@H](O[C@@H]2O[C@@H]([C@H](O[C@@H]3[C@@H]([C@@H](O[C@H]4[C@@H]([C@H]([C@@H](O)[C@H](O4)CO)O[C@@H]5O[C@@H]([C@H](O)[C@@H]([C@H]5O)OS(=O)(=O)[O-])CO)NC(C)=O)[C@H]([C@H](O3)CO)O)O)[C@@H]([C@H]2O)O)CO)[C@@H]([C@H]1O)O)CO

Name of this entry: Globoside SO3-GalGb4Cer (t18:0).